hexahydrosiladifenidol
Sus scrofa, Comparative Toxicogenomics Database, MeSH C046773

Interactions in context:
- hexahydrosiladifenidol inhibits the reaction [Quinuclidinyl Benzilate binds to CHRM3 protein] (PMID 8744975)
